MNXR133103: peroxidase

Reaction: 4-Methoxy-1-naphthol + H2O2 = Acceptor + 2 H2O
Not balanced or not checked.
Compounds:
- 4-Methoxy-1-naphthol (MNXM117956; chebi:191503), C11H10O2, charge 0, SMILES COC1=C2C=CC=CC2=C(O)C=C1
- H2O2 (MNXM732620; chebi:16240), H2O2, charge 0, SMILES [H]OO[H]
- Acceptor (MNXM8975; keggC:C00028)
- H2O (WATER; mnx:WATER), H2O, charge 0, SMILES [H]O[H]
EC numbers: 1.11.1.7 (peroxidase)

The same reaction in each source database:
- SABIO-RK 6986: H2O2 + 4-Methoxy-alpha-naphthol = 2 H2O + Oxidized donor
